Operon: mtlA to mtlD operon
Species: Bacillus subtilis 168
Database: SubtiWiki

Genes in order:
1. mtlA (BSU_03981): mannitol-specific PTS, EIICB
2. mtlF (BSU_03982): mannitol-specific PTS, EIIA
3. mtlD (BSU_03990): mannitol-1-phosphate 5-dehydrogenase

Activated by: mtlR
Sigma factor: sigA
